VAX1 (ventral anterior homeobox 1)
Signalling relations curated in SPIKE. Organism: Homo sapiens.

- Upstream: PAX6 inhibits (-) VAX1 by transcription regulation. In the optic vesicle [Baumer 2002, PMID 12223410]
- Downstream: VAX1 inhibits (-) PAX6 by transcription regulation. In the optic vesicle [Mui 2005, PMID 15905411]